Enzyme: 7-epi-alpha-selinene synthase
EC 4.2.3.86
Class: Lyases > Carbon-oxygen lyases > Acting on phosphates
Systematic name: (2E,6E)-farnesyl-diphosphate diphosphate-lyase (7-epi-alpha-selinene-forming)

Reaction
* (2E,6E)-farnesyl diphosphate = 7-epi-alpha-selinene + diphosphate

Reactions in KEGG
* trans,trans-Farnesyl diphosphate <=> 7-epi-alpha-Selinene + Diphosphate (R09886)

Substrates
* (2E,6E)-farnesyl diphosphate

Products
* 7-epi-alpha-selinene; diphosphate

Pathways
* Sesquiterpenoid and triterpenoid biosynthesis (map00909)

Comment
* The recombinant enzyme from Vitis vinifera forms 49.5% (+)-valencene (cf. EC 4.2.3.73, valencene synthase) and 35.5% (-)-7-epi-alpha-selinene. Initial cyclization gives (+)-germacrene A in an enzyme bound form which is not released to the medium.

Orthologs
* valencene/7-epi-alpha-selinene synthase (TPS1, K14181)

History
* EC 4.2.3.86 created 2011

References
* Lucker J et al. Vitis vinifera terpenoid cyclases: functional identification of two sesquiterpene synthase cDNAs encoding (+)-valencene synthase and (-)-germacrene D synthase and expression of mono- and sesquiterpene synthases in grapevine flowers and berries. Phytochemistry 65:2649-59 (2004) PMID:15464152
* Martin DM et al. The bouquet of grapevine (Vitis vinifera L. cv. Cabernet Sauvignon) flowers arises from the biosynthesis of sesquiterpene volatiles in pollen grains. Proc Natl Acad Sci U S A 106:7245-50 (2009) PMID:19359488
